Curated chemical-gene interactions, Comparative Toxicogenomics Database
Organism: Electrophorus electricus

The compound results in increased activity of protein:
- ACHE (PMID 25636489)

Compound: Camphor (MeSH D002164)
